4-hydroxy-3-methylbut-2-en-1-yl diphosphate synthase (flavodoxin) (gene ISPG, UniProt Q8A4T0, HMDBP12245); also called 1-hydroxy-2-methyl-2-(E)-butenyl 4-diphosphate synthase

Organism: Bacteroides thetaiotaomicron VPI-5482
EC: 1.17.7.3
Specific function: Converts 2C-methyl-D-erythritol 2,4-cyclodiphosphate (ME-2,4cPP) into 1-hydroxy-2-methyl-2-(E)-butenyl 4-diphosphate.
Domains: GcpE (PF04551)

Pathways:
Biosynthesis of secondary metabolites (map01110); isopentenyl diphosphate biosynthesis via DXP pathway; Terpenoid backbone biosynthesis (map00900)

Associated metabolites:
2-C-Methyl-D-erythritol

Gene Ontology:
Biological process: terpenoid biosynthetic process; isopentenyl diphosphate biosynthetic process, methylerythritol 4-phosphate pathway
Molecular function: 4 iron, 4 sulfur cluster binding; iron ion binding; 4-hydroxy-3-methylbut-2-en-1-yl diphosphate synthase activity

References:
PMID 12663928